P2RY13: pathway-derived functional interactions
Reactome functional interaction network. Organism: Homo sapiens.

P2RY13 is functionally linked, without direction, to [same complex, shared input] GNAI1, GNAI2, GNAI3, GNAT3, GNB1, GNG2.
P2RY13 is inhibited by (-) [inhibition] GPSM1, GPSM3.